D-ribose 5-phosphate biosynthesis in Methanoregula boonei (strain DSM 21154 / JCM 14090 / 6A8)

Class: Carbohydrate biosynthesis

Member: Bifunctional enzyme Fae/Hps, gene fae-hps (Mboo_0772), UniProt A7I6C9, EC 4.2.1.147, 4.1.2.43
  5,6,7,8-tetrahydromethanopterin + formaldehyde = 5,10-methylenetetrahydromethanopterin + H2O [RHEA:24678]
  D-ribulose 5-phosphate + formaldehyde = D-arabino-hex-3-ulose 6-phosphate [RHEA:25201]
  Evidence for the pathway: by sequence model
